MNXR182754: TrnRxn_cpd30692

Reaction: potassium aluminium sulfate dodecahydrate [side 1] = potassium aluminium sulfate dodecahydrate [side 2]
Mass and charge balanced. Transport between compartments.
Compounds:
- potassium aluminium sulfate dodecahydrate (MNXM160404; chebi:86465), H24AlKO20S2, charge 0, SMILES O=S(=O)([O-])[O-].O=S(=O)([O-])[O-].[Al+3].[H]O[H].[H]O[H].[H]O[H].[H]O[H].[H]O[H].[H]O[H].[H]O[H].[H]O[H].[H]O[H].[H]O[H].[H]O[H].[H]O[H].[K+]

The same reaction in each source database:
- ModelSEED rxn39147 (TrnRxn_cpd30692): Potassium alum dodecahydrate [inside] = Potassium alum dodecahydrate [outside]
